Organisms with evidence: Petroselinum crispum, Equisetum arvense, Oryza sativa, Ocimum basilicum, Oryza sativa Japonica Group, Gerbera hybrid cultivar, Glycine max, Glycyrrhiza echinata, Medicago truncatula
Source: MetaCyc

Reactions in order:
1. (2S)-naringenin + 2-oxoglutarate + oxygen => apigenin + succinate + CO2 + H2O + H+ (EC 1.14.20.5)
   enzyme: flavone synthase, gene not recorded
   enzyme: naringenin 2-oxoglutarate oxygen oxidoreductase, gene not recorded (protein flavone synthase I); activated by L-ascorbate, Fe2+
   enzyme: naringenin,2-oxoglutarate oxygen oxidoreductase [Petroselinum crispum], encoded by FNSI (Q7XZQ8); cofactors: Fe2+, L-ascorbate; inhibited by 2,4-pyridinedicarboxylate, Zn2+, Cu2+
   enzyme: naringenin,2-oxoglutarate oxygen oxidoreductase [Equisetum arvense], encoded by FNS
   enzyme: naringenin,2-oxoglutarate oxygen oxidoreductase [Oryza sativa], encoded by FNS I-1
2. (2S)-naringenin + a reduced [NADPH-hemoprotein reductase] + oxygen => apigenin + an oxidized [NADPH-hemoprotein reductase] + 2 H2O + H+ (EC 1.14.19.76)
   enzyme: apigenin synthase II [Ocimum basilicum], encoded by CYP93B23 (M1L7D1)
   enzyme: apigenin synthase [Oryza sativa], encoded by CYP93G1 (Os04g0101400)
   enzyme: apigenin synthase II, gene not recorded (protein flavone synthase II); inhibited by Fe2+, ancymidol
   enzyme: apigenin synthase II [Gerbera hybrid cultivar], encoded by CYP93B2
3. apigenin + 2 reduced [NADPH-hemoprotein reductase] + H+ + oxygen => 2,4',5,7-tetrahydroxyisoflavanone + 2 oxidized [NADPH-hemoprotein reductase] + H2O (EC 1.14.14.87)
   enzyme: apigenin,NADPH:oxygen oxidoreductase, gene not recorded (protein isoflavone synthase)
   enzyme: apigenin,NADPH:oxygen oxidoreductase [Glycine max], encoded by CYP93C1v2
   follows step 1
4. (2S)-naringenin + oxygen + a reduced [NADPH-hemoprotein reductase] => 2,4',5,7-tetrahydroxyisoflavanone + an oxidized [NADPH-hemoprotein reductase] + H2O (EC 1.14.14.87)
   enzyme: naringenin,NADPH:oxygen oxidoreductase, gene not recorded (protein isoflavone synthase); inhibited by ancymidol, ketoconazole, BAS 978, tetcyclacis
   enzyme: naringenin,NADPH:oxygen oxidoreductase [Glycine max], encoded by CYP93C1v2
   follows step 2, 1
5. S-adenosyl-L-methionine + 2,4',5,7-tetrahydroxyisoflavanone => 2,5,7-trihydroxy-4'-methoxyisoflavanone + S-adenosyl-L-homocysteine + H+ (EC 2.1.1.-)
   no enzyme is linked to this step in the database
   follows step 3
6. 2,5,7-trihydroxy-4'-methoxyisoflavanone => biochanin-A + H2O + H+
   enzyme: 2,7,5-trihydroxy-4'-methoxyisoflavanone dehydratase, gene not recorded
   enzyme: 2,7,5-trihydroxy-4'-methoxyisoflavanone dehydratase [Glycyrrhiza echinata], encoded by HIDM
7. 2,4',5,7-tetrahydroxyisoflavanone => genistein + H2O + H+ (EC 4.2.1.105)
   enzyme: 2-hydroxyisoflavanone naringenin hydro-lyase (genistein-forming), gene not recorded (protein 2-hydroxyisoflavanone dehydratase)
   enzyme: 2-hydroxyisoflavanone hydro-lyase_genistein-forming), gene not recorded (protein 2-hydroxyisoflavanone dehydratase)
   enzyme: 2-hydroxyisoflavanone hydro-lyase_genistein-forming) [Glycine max], encoded by HIDH
   follows step 3, 4
8. S-adenosyl-L-methionine + genistein => H+ + biochanin-A + S-adenosyl-L-homocysteine (EC 2.1.1.46)
   enzyme: genistein 4'-O-methyltransferase, gene not recorded (protein flavonoid 4'-O-methyltransferase); inhibited by mercuriphenyl acetate, iodoacetamide
   enzyme: isoflavone-4'-O-methyltransferase, gene not recorded
9. biochanin-A + oxygen + a reduced [NADPH-hemoprotein reductase] => pratensein + an oxidized [NADPH-hemoprotein reductase] + H2O (EC 1.14.14.88)
   enzyme: isoflavone 3'-hydroxylase, gene not recorded; activated by tetcyclacis (allosteric), BAS 110 (allosteric), juglone (allosteric)
   enzyme: biochanin-A,NADPH:oxygen oxidoreductase (2-hydroxylating), gene not recorded (protein isoflavone 3'-hydroxylase)
   enzyme: isoflavone 3'-hydroxylase [Medicago truncatula], encoded by CYP81E9; located in perinuclear space, endoplasmic reticulum
   follows step 6
10. S-adenosyl-L-methionine + genistein => prunetin + S-adenosyl-L-homocysteine (EC 2.1.1.150)
   enzyme: isoflavone-7-O-methyltransferase, gene not recorded
   follows step 7

Genes (10): FNSI, FNS, FNS I-1, CYP93B23, CYP93G1, CYP93B2, CYP93C1v2, HIDM, HIDH, CYP81E9

This is the pathway isoflavonoid biosynthesis II

Identifier: PWY-2083
Pathway class: Isoflavonoid Phytoalexin Biosynthesis; Isoflavonoid Biosynthesis
Part of: superpathway of isoflavonoids (via naringenin)
Linked pathways: biochanin-A -> biochanin A conjugates interconversion; genistein -> wighteone and luteone biosynthesis -> genistein conjugates interconversion; (2S)-naringenin -> flavonoid biosynthesis; (2S)-liquiritigenin -> isoflavonoid biosynthesis I
Expected taxonomic range: Gunneridae
